Candidate Homo sapiens genes, from OCR of the figure and alias matching: CREB3, BDNF, CREB5, AKT3, COMP, ATF2, MAPK1, MAPK3, AKT2, ATF1, CREB3L2, CREB3L3, CREB1, AKT1, MAP2K2, CREB3L1, MAP2K1, CREB3L4, CREM

Caption: Schematic representation of the possible signalling pathway for the compounds (comp#1 and comp#2).AKT: Protein kinase B; BDNF: brain derived neurotrophic factor; CREB: cAMP response element binding protein; ERK: extracellular signal-regulated kinase; MEK: mitogen-activated potein kinase; P: phosphorylated.
Paper: Natural product based novel small molecules with promising neurotrophic, neurogenic and anti-neuroinflammatory actions can be developed as stroke therapeutics. Priya Jhelum, et al. Neural Regen Res. 2016 Jun;11(6):916-917. PMC4962585, F1
Pathway figure: Natural product based novel small molecules with promising neurotrophic, neurogenic and anti-neuroinflammatory actions can be developed as stroke therapeutics.
